Organism: Escherichia coli
Category: Protein Pathway / Gene Regulatory; Cellular Response

## Summary
The nucleotide and deoxyribonucleotide operon is a polycistronic operon consisting of the genes DeoC, DeoA, DeoB and DeoD. DeoC encodes for a ribose-1,5-bisphosphate isomerase, DeoA encodes for a deoxyribose-5-phosphate aldolase, DeoB encodes for a ribose-5-phosphate isomerase and DeoD encodes for a deoxyribose-5-phosphate isomerase. This operon's transcription is activated by Fis DNA-binding transcriptional dual regulator binding to a -102 bp site off the promoter, thus enhancing RNA polymerase binding. This operon can also be activated by having CRP-cAMP DNA-binding transcriptional dual regulator binding either to -93.5 or -40.5. The repression of the operon's transcription can be controlled by multiple sites upsteam the promoter. DeoR (DeoR DNA-binding transcriptional repressor) which binds to -887, -309, -8 sites of the promoter deoP2, preventing RNA polymerase from initiating transcription. For promoter deoP1, DeoR binds at -609, -8, 269 sites, repressing transcription by blocking access to the promoter. CRP-cAMP DNA-binding transcriptional dual regulator binds at -93.5 for promoter deop2, CytR (CytR DNA-binding transcriptional repressor) binds to -87.5, -70.5, -61 for promoter deop2 and ModE-MoO42- DNA-binding transcriptional dual regulator binds to -35 for promoter deop2

## Reactions and transport
1. CRP-cAMP DNA-binding transcriptional dual regulator (crp) => CRP-cAMP DNA-binding transcriptional dual regulator (crp) (the change is not specified)

## Proteins
cAMP-activated global transcriptional regulator CRP (crp, P0ACJ8)

## References
PMID 6780756, PMID 2667765, PMID 8626289, PMID 12667072, PMID 10347150, PMID 1715855, PMID 8899705, PMID 1327747, PMID 20000490, PMID 14529615, PMID 9466254, PMID 3299264, PMID 845188, PMID 20923783, PMID 10766824, PMID 8394345, PMID 1655726, PMID 9155036, PMID 8969182, PMID 11574471, PMID 1962841

Pathway: Operon: Nucleotide and Deoxyribonucleotide Catabolism Inactivation (SMP0002284, PW002352)